MNXR177968: RXNQT-4348.c

Reaction: a proteinogenic amino acid + 2-Oxo-9-methylthiononanoic acid = 2-Oxo-carboxylates + L-pentahomomethionine
Not balanced or not checked.
Compounds:
- a proteinogenic amino acid (MNXM1075; metacycM:Amino-Acids-20), C2H4NO2*, charge 0, SMILES [*][C@H]([NH3+])C(=O)[O-]
- 2-Oxo-9-methylthiononanoic acid (MNXM3822; chebi:80974), C10H18O3S, charge 0, SMILES CSCCCCCCCC(=O)C(=O)O
- 2-Oxo-carboxylates (MNXM481104; seedM:cpd21904), C2O3*, charge -1, SMILES [*]C(=O)C(=O)[O-]
- L-pentahomomethionine (MNXM730735; chebi:134635), C10H21NO2S, charge 0, SMILES CSCCCCCCC[C@H]([NH3+])C(=O)[O-]
EC numbers: 2.6.1.-

The same reaction in each source database:
- ModelSEED rxn27072 (RXNQT-4348.c): 9-Methylthio-2-nonanoic acid + Amino-Acids-20 = Pentahomomethionine + 2-Oxo-carboxylates
